VASH2
Organism: Homo sapiens
Identifier: Q86V25
Protein name: Tubulinyl-Tyr carboxypeptidase 2

Regulation collected from pathway and interaction resources:
AR (Androgen receptor) regulates transcription of VASH2 [HTRIdb; PMID 20610535]

Intercellular roles and location: ecm, extracellular, intracellular, secreted